RCN1
Organism: Homo sapiens
Identifier: Q15293
Protein name: Reticulocalbin-1

Regulation collected from pathway and interaction resources:
- AR (Androgen receptor) regulates transcription of RCN1 [HTRIdb; PMID 20610535]
- CTNNB1 (Catenin beta-1) induces transcription of RCN1 [TFactS; PMID 12782598]
- E2F4 (Transcription factor E2F4) regulates transcription of RCN1 [HTRIdb; PMID 17531812]
- Binding partners, no direction known: ATXN1 [HPRD, IntAct, SPIKE; PMID 16713569, 32814053]; CFTR [HINT, SPIKE; PMID 17110338, 26618866, 17145710]; DDX25 [KEGG]; NFATC1 [KEGG]; THRB [KEGG]; TRB [KEGG]; TRB [KEGG]

Intercellular roles and location: intracellular